Curated chemical-gene interactions, Comparative Toxicogenomics Database
Organism: Macaca mulatta

Interactions in context:
- [22-hydroxycholesterol binds to and results in increased activity of NR1H3 protein] which results in increased export of the compound (PMID 22156476)
- [27-hydroxycholesterol binds to and results in increased activity of NR1H3 protein] which results in increased export of the compound (PMID 22156476)
- [Desmosterol binds to and results in increased activity of NR1H3 protein] which results in increased export of the compound (PMID 22156476)
- [T0901317 binds to and results in increased activity of NR1H3 protein] which results in increased export of the compound (PMID 22156476)

Effects on cell and tissue processes:
- [sophoricoside affects cholesterol metabolic process] which results in increased abundance of the compound, in Plasma (PMID 33647205)

Compound: Cholesterol (MeSH D002784)
